Organism: Homo sapiens
EC: 3.1.1.31

Function
Hydrolysis of 6-phosphogluconolactone to 6-phosphogluconate.

Reactions catalysed
6-Phosphonoglucono-D-lactone + Water => 6-Phosphogluconic acid + Hydrogen
Gluconolactone + Water => 6-Phosphogluconic acid

Enzyme or complex: 6-phosphogluconolactonase (PGLS, UniProt O95336)